MNXR133581: methylamine dehydrogenase (amicyanin)

Reaction: Reduced acceptor (MNXM1102420) + compound 0110392 (MNXM166715) + NH4(+) (MNXM729302) = 1,9-Diaminononane (MNXM165440) + Acceptor (MNXM8975) + H2O (WATER)
Not balanced or not checked.
EC numbers: 1.4.9.1 (methylamine dehydrogenase (amicyanin))

The same reaction in each source database:
- SABIO-RK 7959: H2O + Acceptor + 1,9-Diaminononane = NH3 + Reduced acceptor + 9-Aminononanal
